An enzyme

[Reaction]
  ADP + thymidine = AMP + dTMP

[Reactions in KEGG]
  ADP + Thymidine <=> AMP + dTMP (R01568)

[Substrates]
  ADP; thymidine

[Products]
  AMP; dTMP

The enzyme described above: ADP---thymidine kinase
EC 2.7.1.118
Class: Transferases > Transferring phosphorus-containing groups > Phosphotransferases with an alcohol group as acceptor
Systematic name: ADP:thymidine 5'-phosphotransferase
Also called: ADP:dThd phosphotransferase; adenosine diphosphate-thymidine phosphotransferase

[Comment]
  The deoxypyrimidine kinase complex induced by Herpes simplex virus catalyses this reaction as well as those of EC 2.7.1.21 (thymidine kinase), EC 2.7.1.114 (AMP---thymidine kinase) and EC 2.7.4.9 (dTMP kinase).

[History]
  EC 2.7.1.118 created 1986

[References]
  Falke D et al. Adenosine diphosphate: thymidine 5'-phosphotransferase, a new enzyme activity, associated with the Herpes simplex virus-induced deoxypyrimidine kinase. Biochim Biophys Acta 708:99-103 (1982) PMID:6293576
